# STAM2
Organism: Homo sapiens
Identifier: O75886
Protein name: Signal transducing adapter molecule 2

Regulation collected from pathway and interaction resources:
EGFR (Epidermal growth factor receptor) acts on STAM2 [BEL-Large-Corpus, HINT, HPRD, HPRD-phos, PhosphoPoint, PhosphoSite, SIGNOR, iPTMnet, phosphoELM; PMID 15212941, 17403676, 10993906, 11687594, 17389395, 19901323, 17081983, 15212693, 15951569]
JAK1 (Tyrosine-protein kinase JAK1) activates STAM2 [BioGRID, HPRD, PhosphoPoint, SPIKE, Wang; PMID 10899310, 10993906, 16713569]
JAK2 (Tyrosine-protein kinase JAK2) acts on STAM2 [HPRD, PhosphoPoint, SPIKE; PMID 10899310, 16713569]
JAK3 (Tyrosine-protein kinase JAK3) acts on STAM2 [HPRD, PhosphoPoint, SPIKE, Wang; PMID 10899310, 16713569]
TYK2 (Non-receptor tyrosine-protein kinase TYK2) acts on STAM2 [HPRD, PhosphoPoint, SPIKE; PMID 10899310, 16713569]
FYN (Tyrosine-protein kinase Fyn) acts on STAM2 [PhosphoSite, iPTMnet; PMID 18626516]
PTPN1 (Tyrosine-protein phosphatase non-receptor type 1) activates STAM2 [DEPOD, SIGNOR; PMID 20504764]
AR (Androgen receptor) regulates transcription of STAM2 [HTRIdb; PMID 20610535]
E2F4 (Transcription factor E2F4) regulates transcription of STAM2 [HTRIdb; PMID 17531812]
Phosphorylation at Tyr192 by EGFR [BEL-Large-Corpus, HPRD, KEA, PhosphoSite, SIGNOR, phosphoELM; PMID 10993906, 11687594, 17389395, 19901323, 17081983, 15212693]
Dephosphorylation at Tyr291 by PTPN1 [DEPOD, SIGNOR; PMID 20504764]
Phosphorylation at Tyr291 by PTPN1 [SIGNOR; PMID 20504764]; FYN [PhosphoSite]
Phosphorylation at Tyr371 by FYN [PhosphoSite]
Phosphorylation at Tyr374 by FYN [PhosphoSite]
Binding partners, no direction known: ABI2 [HuRI, IntAct; PMID 25416956, 29892012]; ARRDC3 [HuRI, IntAct; PMID 25416956, 32296183]; DAZAP2 [HPRD, HuRI, IntAct, SPIKE; PMID 16189514, 25416956, 32296183, 16713569]; EPS15 [HPRD, SPIKE; PMID 12551915, 16713569]; HGS [BioGRID, HINT, HPRD, KEGG, SPIKE, Wang; PMID 15113837, 35271311, 16189514, 16713569]; KLHL42 [HuRI, IntAct; PMID 25416956, 32296183]; L3MBTL2 [HPRD, HuRI, IntAct, SPIKE; PMID 16189514, 32296183, 16713569]; LCP2 [DOMINO, ELM, HINT, HuRI, IntAct, SPIKE; PMID 17235283, 11314042, 12176364, 12620234, 12773374, 20159979, 20736164, 25416956, 32296183]; LITAF [HINT, HuRI, IntAct; PMID 25910212, 25416956, 31515488, 32296183]; PLEKHB2 [HuRI, IntAct; PMID 25416956, 32296183]; RNF11 [HINT, HPRD, IntAct, Lit-BM-17, SPIKE; PMID 23222715, 15231748, 32814053, 24377927, 16713569]; STAMBP [ELM, HINT, HPRD, IntAct, Lit-BM-17, SPIKE; PMID 10982817, 11314042, 12773374, 10899310, 16730941, 20159979, 27725184, 16189514, 19060904, 31515488, 16713569]; TIMM8A [HINT, HuRI, IntAct; PMID 25910212, 25416956, 32296183]; UBC [BioGRID, HINT, Lit-BM-17, SPIKE; PMID 21121635, 12750381, 18626516, 20504764, 22841719, 26601948, 27725184, 28190767, 31699778]; UBQLN4 [HPRD, SPIKE; PMID 16713569]; USP8 [BioGRID, HINT, HPRD, Lit-BM-17, SPIKE; PMID 13129930, 10982817, 20736164, 29604273, 16713569]; VPS37C [HuRI, IntAct; PMID 25416956, 32296183]; XRN1 [HPRD, SPIKE; PMID 15231747, 16713569]

Intercellular roles and location: intracellular
NetPath pathways: Epidermal growth factor receptor (EGFR); Fibroblast growth factor-1 (FGF1); Interleukin-2 (IL-2); T Cell Receptor (TCR)